ADP1 (SGD:S000000604)
GO-CAM causal activity model. Organism: Saccharomyces cerevisiae S288C.

Annotated activities:
- ADP1 has ATPase-coupled transmembrane transporter activity [PMID 9020838]
- ADP1 acts in transmembrane transport [PMID 9020838]
Other statements:
- ADP1 (active in plasma membrane) [PMID 41700724]
- ADP1 (located in cytoplasm) [PMID 11914276]
- ADP1 (located in endoplasmic reticulum) [PMID 11914276]
- ADP1 (located in fungal-type vacuole membrane) [PMID 19001347]
- ADP1 (located in fungal-type vacuole) [PMID 26928762]